Organism: Shewanella oneidensis (strain ATCC 700550 / JCM 31522 / CIP 106686 / LMG 19005 / NCIMB 14063 / MR-1)

Sub-pathway: lipid IV(A) from (3R)-3-hydroxytetradecanoyl-[acyl-carrier-protein] and UDP-N-acetyl-alpha-D-glucosamine
Step 2 of 6: UDP-3-O-acyl-N-acetylglucosamine deacetylase, gene lpxC (SO_4214), UniProt Q8E9Q2, EC 3.5.1.108
  a UDP-3-O-[(3R)-3-hydroxyacyl]-N-acetyl-alpha-D-glucosamine + H2O = a UDP-3-O-[(3R)-3-hydroxyacyl]-alpha-D-glucosamine + acetate [RHEA:67816]
  Cofactors: Zn(2+)
  Evidence for the pathway: by sequence model
Step 4 of 6: UDP-2,3-diacylglucosamine hydrolase, gene lpxH (SO_1789), UniProt Q8EG24, EC 3.6.1.54
  UDP-2-N,3-O-bis[(3R)-3-hydroxytetradecanoyl]-alpha-D-glucosamine + H2O = 2-N,3-O-bis[(3R)-3-hydroxytetradecanoyl]-alpha-D-glucosaminyl 1-phosphate + UMP + 2 H(+) [RHEA:25213]
  Cofactors: Mn(2+)
  Location: Cell inner membrane; Peripheral membrane protein; Cytoplasmic side
  Function: Hydrolyzes the pyrophosphate bond of UDP-2,3-diacylglucosamine to yield 2,3-diacylglucosamine 1-phosphate (lipid X) and UMP by catalyzing the attack of water at the alpha-P atom. Involved in the biosynthesis of lipid A, a phosphorylated glycolipid that anchors the lipopolysaccharide to the outer membrane of the cell.
  Evidence for the pathway: by sequence model
Step 6 of 6: Tetraacyldisaccharide 4'-kinase, gene lpxK (SO_2801), UniProt Q8EDF1, EC 2.7.1.130
  a lipid A disaccharide + ATP = a lipid IVA + ADP + H(+) [RHEA:67840]
  Function: Transfers the gamma-phosphate of ATP to the 4'-position of a tetraacyldisaccharide 1-phosphate intermediate (termed DS-1-P) to form tetraacyldisaccharide 1,4'-bis-phosphate (lipid IVA).
  Evidence for the pathway: by sequence model

Pathway: lipid IV(A) biosynthesis (glycolipid biosynthesis) in Shewanella oneidensis (strain ATCC 700550 / JCM 31522 / CIP 106686 / LMG 19005 / NCIMB 14063 / MR-1).
